Thiomorpholine 3-carboxylate
KEGG compound C03901

[Properties]
* Formula: C5H9NO2S
* Exact mass: 147.0354
* Mol weight: 147.20

[Reactions]
* Thiomorpholine 3-carboxylate + NAD+ <=> 3,4-Dehydrothiomorpholine-3-carboxylate + NADH + H+ (R04339, EC 1.5.1.25)
* Thiomorpholine 3-carboxylate + NADP+ <=> 3,4-Dehydrothiomorpholine-3-carboxylate + NADPH + H+ (R04340, EC 1.5.1.25)

[Cross-references]
* CAS: 20960-92-3
* PubChem: 6633
* NIKKAJI: J779.596C
